[N-(6-Aminohexanoyl)]n
KEGG compound C20988
Also called: 6-Aminohexanoate oligomer; Nylon-6 oligomer

Properties:
  Formula: H2O(C6H11NO)n

Reactions:
  [N-(6-Aminohexanoyl)]n(n) + H2O <=> [N-(6-Aminohexanoyl)]n(n-1) + 6-Aminohexanoate (R10975, EC 3.5.1.46)
  [N-(6-Aminohexanoyl)]n(n) + H2O <=> [N-(6-Aminohexanoyl)]n(n-x) + [N-(6-Aminohexanoyl)]n(x) (R10976, EC 3.5.1.117)
  6-Aminohexanoate cyclic oligomer + H2O <=> [N-(6-Aminohexanoyl)]n (R10978, EC 3.5.1.117)
  [N-(6-Aminohexanoyl)]n <=> N-(6-Aminohexanoyl)-6-aminohexanoate (R10979, EC 3.5.1.117, 3.5.1.46)

Pathways:
  Caprolactam degradation (map00930)
  Microbial metabolism in diverse environments (map01120)

Cross-references:
  PubChem: 254741447
